# 5-N-acetyl-7-N-(D-alanyl)-legionaminic acid cytidylyltransferase
KEGG ortholog K24307
Symbol: lea7

Reactions catalysed
* 5-N-Acetyl-7-N-(D-alanyl)-legionaminic acid + CTP <=> CMP-5-N-acetyl-7-N-(D-alanyl)-legionaminic acid + Diphosphate (R12562)

Pathways
* O-Antigen nucleotide sugar biosynthesis (map00541)
* Metabolic pathways (map01100)
* Biosynthesis of nucleotide sugars (map01250)

Modules
* CMP-Leg5Ac7Ala biosynthesis, UDP-GlcNAc => CMP-Leg5Ac7Ala (M01012)

Cross-references
* COG: COG1083

References
* Li X et al. Structural and genetic characterization of the O-antigen of Escherichia coli O161 containing a derivative of a higher acidic diamino sugar, legionaminic acid. Carbohydr Res 345:1581-7 (2010) doi:10.1016/j.carres.2010.04.008
* McDonald ND et al. Structural and functional characterization of a modified legionaminic acid involved in glycosylation of a bacterial lipopolysaccharide. J Biol Chem 293:19113-19126 (2018) doi:10.1074/jbc.RA118.004966
